MNXR120656: reaction in the MetaNetX namespace

Reaction: phenoxymethylpenicillin (MNXM159630) + 2-phenylacetate (MNXM737265) = penicillin G (MNXM1812) + phenoxyacetic acid (MNXM20415)
Mass and charge balanced.
Compounds:
- phenoxymethylpenicillin (MNXM159630; chebi:27446), C16H18N2O5S, charge 0, SMILES CC1(C)S[C@@H]2[C@H](NC(=O)COC3=CC=CC=C3)C(=O)N2[C@H]1C(=O)O
- 2-phenylacetate (MNXM737265; chebi:18401), C8H7O2, charge -1, SMILES O=C([O-])CC1=CC=CC=C1
- penicillin G (MNXM1812; chebi:51354), C16H17N2O4S, charge -1, SMILES CC1(C)S[C@@H]2[C@H](NC(=O)CC3=CC=CC=C3)C(=O)N2[C@H]1C(=O)[O-]
- phenoxyacetic acid (MNXM20415; chebi:8075), C8H8O3, charge 0, SMILES O=C(O)COC1=CC=CC=C1
EC numbers: 2.3.1

The same reaction in each source database:
- MetaCyc RXN-17100: penicillin G + phenoxyacetate <=> penicillin V + phenylacetate
- ModelSEED rxn47602: Phenoxyacetate + Penicillin G = Penicillin V + Phenylacetic acid
